Organism: Xanthobacter autotrophicus Py2
Source: RegPrecise 3
Regulator type: RNA regulatory element
Size: 1 genes in 1 operons
Method: comparative genomics reconstruction; positions are relative to the first gene's start codon

Regulated operons:
Operon metY
  Element: GCCGCTCACTCGTGG... at -162 (score 64.1)
  metY (Xaut_0471): O-succinylhomoserine sulfhydrylase (EC 2.5.1.48) / O-acetylhomoserine sulfhydrylase (EC 2.5.1.49)

Regulon: SAM_alpha regulon
Biological process: Methionine biosynthesis
Effector: S-adenosylmethionine
Regulator family: RF00521
Regulog: SAM_alpha - Rhizobiales
